MDM2-UBE4B cooperation to ubiquitinate P53 (Human)
GO-CAM causal activity model. Organism: Homo sapiens.

Activities in causal order:
1. ubiquitin protein ligase activity, enabled by MDM2 [PMID 29681526]
   input: TP53 [PMID 29681526]
   occurs in: cytoplasm [PMID 30879903]
   part of: ubiquitin-dependent protein catabolic process [PMID 16173922]
   provides input for step 2 (UBE4B ubiquitin-ubiquitin ligase activity) [PMID 29681526]
2. ubiquitin-ubiquitin ligase activity, enabled by UBE4B [PMID 21317885]
   input: TP53 [PMID 21317885]
   occurs in: cytoplasm [GO_REF:0000024]
   part of: ubiquitin-dependent protein catabolic process [PMID 21317885]
   directly negatively regulates (-) step 3 (TP53 DNA-binding transcription factor activity, RNA polymerase II-specific) [PMID 21317885]
3. DNA-binding transcription factor activity, RNA polymerase II-specific, enabled by TP53 [PMID 24652652]
   input: BAX [PMID 7834749]
   occurs in: chromatin [PMID 15710329]
   part of: intrinsic apoptotic signaling pathway by p53 class mediator [PMID 16322561]
   indirectly positively regulates (+) step 4 (BAX channel activity) [PMID 24652652]
4. channel activity, enabled by BAX [PMID 9219694]
   occurs in: mitochondrial outer membrane [PMID 29531808]
   part of: intrinsic apoptotic signaling pathway [PMID 9219694]

Gene products: BAX, MDM2, TP53, UBE4B